Rice innate immunity signaling pathways [,,,]
Innate immunity in rice. Xuewei Chen, et al. Trends Plant Sci. ;16(8):451-459. PMC3152591, Figure 1

Rice innate immunity signaling pathways [,,,]. Conserved microbial signatures are recognized by cell-surface host sensors (also called pattern recognition receptors) []. The XA21 sensor detects the sulfated Xoo peptide Ax21, which is secreted from bacterial cells. In the absence of infection, the XB24 ATPase physically associates with the XA21 JM domain, promotes autophosphorylation, and keeps XA21 in an inactive state []. Binding of sulfated Ax21 to the XA21 LRR domain induces dissociation of XA21 from XB24 and activates the XA21 non-RD kinase domain []. XA21 phosphorylates downstream target proteins that have not yet been identified, as well as XB3 [], which is hypothesized to activate a downstream MAPK cascade []. OsWRKY class IIA transcription factors (TFs) are key regulators that control the downstream defense responses []. Dephosphorylation of XA21 phosphorylated residue(s) by the PP2C phosphatase XB15 attenuates the XA21-mediated immune response []. Proper biogenesis and localization of XA21 requires the ER chaperones stromal-derived factor-2 (SDF2) and Bip3 [,]. The LysM-containing, receptor-like protein CEBiP [], which binds to chitin, partners with OsCERK1 (a LysM RLK with an RD kinase domain), to transduce the innate immune response []. The chaperone complex of Hop/Sti1-Hsp90 facilitates the maturation and transport of OsCERK1 []. Bacterial flagellin triggers OsFLS2-mediated immunity and signals through a MAPK cascade. Diverse microbial efffectors are recognized by NBS-LRR and other proteins in the cytosol or the nucleus. NBS-LRR-mediated cytosolic signaling is hypothesized to be transduced through a MAPK cascade before nuclear localization []. The OsRac1 GTPase can regulate NBS-LRR-mediated innate immunity through the RAR1-SGT1-HSP90-HSP70 cytosolic complex in rice []. The OsRac1 pathway activates the MAPK6-mediated MAPK cascade [,]. Pathogen effectors can also directly enter the nucleus to bind to NBS-LRR proteins to activate defense responses through regulation of TFs.
